Pathway figure: New Paradigm in the Relationship between Melatonin and Breast Cancer: Gut Microbiota Identified as a Potential Regulatory Agent
Paper: A New Paradigm in the Relationship between Melatonin and Breast Cancer: Gut Microbiota Identified as a Potential Regulatory Agent. Aurora Laborda-Illanes, et al. Cancers (Basel). 2021 Jul;13(13):3141. PMC8269379, F1
Candidate Homo sapiens genes, from OCR of the figure and alias matching: AHR, CYP1B1, AANAT, ASMT
Candidate Mus musculus genes, from OCR of the figure and alias matching: Ahr, Cyp1b1, Aanat, Asmt

Caption: Melatonergic and kynurenine pathways. The activation of TDO by stress and cortisol, and IDO by pro-inflammatory cytokines, leads to an increase in the kynurenine pathway which implies the conversion of tryptophan into kynurenine and kynurenic acid, which can activate the AhR, leading to important changes in breast cancer cells, including a marked increase in mitochondrial CYP1B1. Mitochondrial CYP1B1 drives melatonin conversion to NAS, increasing the NAS in the NAS/melatonin ratio, which is implicated in an increased risk of breast cancer. Conversely, SCFA, produced by gut microbiota, directly or indirectly stimulates the production of melatonin by stimulating the production of serotonin which is then converted into melatonin. Gut dysbiosis and gut permeability decrease butyrate levels and increase LPS levels, favouring the appearance of breast cancer. Melatonin can counteract this effect caused by dysbiosis, preventing breast cancer. Abbreviations: AANAT: aralkylamine N-acetyltransferase; AhR; aryl hydrocarbon receptor; ASMT: acetylserotonin O-methyltransferase; CYP: Cytochrome P450; IDO: indoleamine 2,3-dioxygenase; LPS: lipopolysaccharide; M: Melatonin; NAS: N-acetylserotonin; SCFA: short-chain fatty acids; TDO: tryptophan 2,3-dioxygenase; Trp: tryptophan.
